Drug group: Hexoprenaline
KEGG drug group DG01047

Class
- Cardiovascular agent
- DG01456  Adrenergic receptor agonist
- DG01455  beta-Adrenergic receptor agonist
- DG01452  beta2-Adrenergic receptor agonist
- DG01951  Catecholamine adrenergic receptor agonist

Members
- D08039  Hexoprenaline (INN)
- D02396  Hexoprenaline sulfate (USAN)

Comment
- ATC code: R03AC06 R03CC05
